MNXR151798: taurine:ferricytochrome-c oxidoreductase (deaminating)

Reaction: 2 H(+) (MNXM1) + sulfoacetaldehyde (MNXM434) + NH4(+) (MNXM729302) + 2 Ferrocytochrome c (MNXM731957) = taurine (MNXM282) + 2 Ferricytochrome c (MNXM731952) + H2O (WATER)
Mass and charge balanced.
Compounds:
- H(+) (MNXM1; mnx:PROTON), H, charge 1, SMILES [H+]
- sulfoacetaldehyde (MNXM434; chebi:58246), C2H3O4S, charge -1, SMILES O=CCS(=O)(=O)[O-]
- NH4(+) (MNXM729302; chebi:28938), H4N, charge 1, SMILES [H][N+]([H])([H])[H]
- Ferrocytochrome c (MNXM731957; keggC:C00126), C42H44FeN8O8S2*4, charge 0, SMILES [*]NC(=O)[C@H](CSC(C)C1=C(C)/C2=C/C3=C(C(C)SC[C@H](NC([*])=O)C(=O)N[*])C(C)=C4/C=C5\N=C(/C=C6C(/CCC(=O)O)=C(C)/C(=C/C1=N2)N/6[Fe]N43)C(CCC(=O)O)=C5C)NC([*])=O
- taurine (MNXM282; chebi:507393), C2H7NO3S, charge 0, SMILES [NH3+]CCS(=O)(=O)[O-]
- Ferricytochrome c (MNXM731952; keggC:C00125), C42H44FeN8O8S2*4, charge 1, SMILES [*]NC(=O)[C@H](CSC(C)C1=C(C)/C2=C/C3=C(C(C)SC[C@H](NC([*])=O)C(=O)N[*])C(C)=C4/C=C5\N=C(/C=C6C(/CCC(=O)O)=C(C)/C(=C/C1=N2)N/6[Fe+]N43)C(CCC(=O)O)=C5C)NC([*])=O
- H2O (WATER; mnx:WATER), H2O, charge 0, SMILES [H]O[H]
EC numbers: 1.4.2.-

The same reaction in each source database:
- KEGG R01685 (taurine:ferricytochrome-c oxidoreductase (deaminating)): Taurine + H2O + 2 Ferricytochrome c <=> Sulfoacetaldehyde + Ammonia + 2 Ferrocytochrome c + 2 H+
